Ipk1, CG30295 gene product from transcript CG30295-RB (Drosophila melanogaster)
============================================================

Lipid-related gene in the LIPID MAPS Proteome Database (LMP008988). Gene ID 37360. UniProt Q9W2Q7, A8DYK1.

Synonyms: CG15228; CG15229; CG15230; CG30295; Dmel\CG30295; dmIpk1
Map Location: 57B3-57B4
Catalytic Activity: ATP + 1D-myo-inositol 1,3,4,5,6- pentakisphosphate = ADP + 1D-myo-inositol hexakisphosphate.
Function: Phosphorylates Ins(1,3,4,5,6)P5 at position 2 to form Ins(1,2,3,4,5,6)P6 (InsP6 or phytate). {ECO:0000269 PubMed:15322119}.
Similarity: Belongs to the IPK1 type 2 family. {ECO:0000305}.
KEGG pathways: Inositol phosphate metabolism; Metabolic pathways; Phosphatidylinositol signaling system
Reactome pathways: Inositol phosphate metabolism; Metabolism; Synthesis of IPs in the nucleus; Synthesis of pyrophosphates in the cytosol
GO function: ATP binding (IEA); inositol pentakisphosphate 2-kinase activity (IMP)
GO process: inositol phosphate biosynthetic process (IDA)
Domains: Inositol-pentakisphosphate 2-kinase